Pathway: IMP biosynthesis via de novo pathway
Organism: Pelagibacter ubique (strain HTCC1062)

Class: Purine metabolism

Sub-pathway: 5-amino-1-(5-phospho-D-ribosyl)imidazole from N(2)-formyl-N(1)-(5-phospho-D-ribosyl)glycinamide
Step 1 of 2: Phosphoribosylformylglycinamidine synthase subunit PurL, gene purL (SAR11_1141), UniProt Q4FLJ4, EC 6.3.5.3
  N(2)-formyl-N(1)-(5-phospho-beta-D-ribosyl)glycinamide + L-glutamine + ATP + H2O = 2-formamido-N(1)-(5-O-phospho-beta-D-ribosyl)acetamidine + L-glutamate + ADP + phosphate + H(+) [RHEA:17129]
  Location: Cytoplasm
  Function: Part of the phosphoribosylformylglycinamidine synthase complex involved in the purines biosynthetic pathway. Catalyzes the ATP-dependent conversion of formylglycinamide ribonucleotide (FGAR) and glutamine to yield formylglycinamidine ribonucleotide (FGAM) and glutamate. The FGAM synthase complex is composed of three subunits. PurQ produces an ammonia molecule by converting glutamine to glutamate. PurL transfers the ammonia molecule to FGAR to form FGAM in an ATP-dependent manner. PurS interacts with PurQ and PurL and is thought to assist in the transfer of the ammonia molecule from PurQ to PurL.
  Evidence for the pathway: by sequence model
Step 1 of 2: Phosphoribosylformylglycinamidine synthase subunit PurQ, gene purQ (SAR11_1140), UniProt Q4FLJ5, EC 6.3.5.3, 3.5.1.2
  N(2)-formyl-N(1)-(5-phospho-beta-D-ribosyl)glycinamide + L-glutamine + ATP + H2O = 2-formamido-N(1)-(5-O-phospho-beta-D-ribosyl)acetamidine + L-glutamate + ADP + phosphate + H(+) [RHEA:17129]
  L-glutamine + H2O = L-glutamate + NH4(+) [RHEA:15889]
  Location: Cytoplasm
  Evidence for the pathway: by sequence model

Sub-pathway: 5-amino-1-(5-phospho-D-ribosyl)imidazole-4-carboxamide from 5-amino-1-(5-phospho-D-ribosyl)imidazole-4-carboxylate
Step 1 of 2: Phosphoribosylaminoimidazole-succinocarboxamide synthase, gene purC (SAR11_1138), UniProt Q4FLJ7, EC 6.3.2.6
  5-amino-1-(5-phospho-D-ribosyl)imidazole-4-carboxylate + L-aspartate + ATP = (2S)-2-[5-amino-1-(5-phospho-beta-D-ribosyl)imidazole-4-carboxamido]succinate + ADP + phosphate + 2 H(+) [RHEA:22628]
  Evidence for the pathway: by sequence model
